Organism: Homo sapiens

Receptors in cell-cell communication lists:
- ERBB4 (Receptor tyrosine-protein kinase erbB-4): listed by Baccin 2019 (via LIANA), CellCall (via LIANA), CellChatDB (via LIANA), CellChatDB v2, CellPhoneDB (via LIANA), CellPhoneDB v5, CellTalkDB, ConnectomeDB2025, EMBRACE (via LIANA), Guide to Pharmacology (via LIANA), ICELLNET v2, LRdb, NicheNet v1, NicheNet v2, OmniPath ligrecextra, Qiao 2014, Ramilowski 2015, connectomeDB2020, iTALK; NRG signalling; secreted signaling; KEGG: hsa04012; Signaling by Neuregulin; ligand-receptor; Growth factor: Neuregulin; secreted ligand; inferred from the human pair; literature supported; stimulation; PMID 9168115, 9168114, 14967450, 7477375, 15358134, 23331499
- ERBB3 (Receptor tyrosine-protein kinase erbB-3): listed by Baccin 2019 (via LIANA), CellChatDB (via LIANA), CellChatDB v2, CellPhoneDB v5, CellTalkDB, ConnectomeDB2025, EMBRACE (via LIANA), Guide to Pharmacology (via LIANA), HPMR (via LIANA), ICELLNET v2, LRdb, NicheNet v1, NicheNet v2, OmniPath ligrecextra, Qiao 2014, Ramilowski 2015, connectomeDB2020, iTALK; NRG signalling; secreted signaling; KEGG: hsa04012; Signaling by Neuregulin; ligand-receptor; Growth factor: Neuregulin; secreted ligand; inferred from the human pair; literature supported; stimulation; PMID 9168115, 9168114, 7514177, 15358134, 23331499
- ERBB2 (Receptor tyrosine-protein kinase erbB-2): listed by CellTalkDB, EMBRACE (via LIANA), LRdb, NicheNet v1, NicheNet v2, OmniPath ligrecextra, Ramilowski 2015, iTALK; putative; predicted; PMID 32196115
- ERBB2+ERBB3: listed by CellChatDB (via LIANA), CellChatDB v2, Cellinker (via LIANA), LIANA consensus, OmniPath ligrecextra; NRG signalling; secreted signaling; KEGG: hsa04012; PMID 9168115, 9168114
- ERBB2+ERBB4: listed by CellChatDB (via LIANA), CellChatDB v2, Cellinker (via LIANA), LIANA consensus, OmniPath ligrecextra; NRG signalling; secreted signaling; KEGG: hsa04012; PMID 9168115, 9168114, 10214951
- LRRTM2 (Leucine-rich repeat transmembrane neuronal protein 2): listed by Cellinker (via LIANA), LIANA consensus, NicheNet v2
- MOG (Myelin-oligodendrocyte glycoprotein): listed by Cellinker (via LIANA), LIANA consensus, NicheNet v2
- MPIG6B (Megakaryocyte and platelet inhibitory receptor G6b): listed by Cellinker (via LIANA), LIANA consensus, NicheNet v2
- NRP2 (Neuropilin-2): listed by Cellinker (via LIANA), LIANA consensus, NicheNet v2
- EGFR (Epidermal growth factor receptor): listed by NicheNet v1; predicted
- ERBB4+ERBB2: listed by ICELLNET v2; Growth factor: Neuregulin; PMID 10214951

Ligand: NRG2
Protein name: Pro-neuregulin-2, membrane-bound isoform